MNXR160544: PEtransport

Reaction: Phosphatidyl ethanolamine(plasmodium,C16:0,C18:1) (MNXM1093923) [side 1] = Phosphatidyl ethanolamine(plasmodium,C16:0,C18:1) (MNXM1093923) [side 2]
Mass and charge balanced. Transport between compartments.
Compounds:
- Phosphatidyl ethanolamine(plasmodium,C16:0,C18:1) (MNXM1093923; biggM:pe_pf_16_0_18_1)

The same reaction in each source database:
- BiGG PEt_16_0_18_1 (PEtransport): Phosphatidyl ethanolamine(plasmodium,C16:0,C18:1) [cytosol] = Phosphatidyl ethanolamine(plasmodium,C16:0,C18:1) [endoplasmic reticulum]
